Organism: Maricaulis maris (strain MCS10) (Caulobacter maris)

Sub-pathway: S-adenosyl-L-methionine from L-methionine
Step 1 of 1: S-adenosylmethionine synthase, gene metK (Mmar10_2439), UniProt Q0ALW2, EC 2.5.1.6
  L-methionine + ATP + H2O = S-adenosyl-L-methionine + phosphate + diphosphate [RHEA:21080]
  Cofactors: Mg(2+), K(+)
  Location: Cytoplasm
  Function: Catalyzes the formation of S-adenosylmethionine (AdoMet) from methionine and ATP. The overall synthetic reaction is composed of two sequential steps, AdoMet formation and the subsequent tripolyphosphate hydrolysis which occurs prior to release of AdoMet from the enzyme.
  Evidence for the pathway: by sequence model

Pathway: S-adenosyl-L-methionine biosynthesis (amino-acid biosynthesis) in Maricaulis maris (strain MCS10) (Caulobacter maris).
